Pathway figure: HMGB1 activates the TLR4/NF‐KB signaling axis, inducing NF‐KB nuclear translocation and initiating transcription of pro‐inflammatory cytokines IL‐6 and TGF‐B
Paper: Dualistic Roles of High Mobility Group Box 1 in Cancer and Inflammation. Wen Zeng, et al. Cancer Med. 2025 Dec;14(23). PMC12682395, F4
Possible Homo sapiens genes, matched automatically to the figure's text: VEGFA, VEGFB, VEGFC, VEGFD, PGF, IL6, TGFB1, TGFB2, TGFB3, HMGB1, TLR4, CD8A, CD8B, NFKB1

Caption: HMGB1 activates the TLR4/NF‐κB signaling axis, inducing NF‐κB nuclear translocation and initiating transcription of pro‐inflammatory cytokines IL‐6 and TGF‐β. These cytokines synergistically promote VEGF‐mediated angiogenesis and ROS‐induced DNA damage, forming a positive feedback loop that drives tumor progression. Further studies reveal that the HMGB1‐RAGE signaling pathway mediates tumor cell chemoresistance via activation of the TGF‐β/SMAD axis, while HMGB1 released from chemotherapy‐induced apoptotic tumor cells exacerbates immunosuppressive microenvironments. Notably, TLR4 receptor‐mediated recognition of HMGB1 by dendritic cells exhibits dual regulatory effects on CD8+ T cell infiltration: it suppresses tumor growth signaling pathways while potentially impairing T cell antitumor function through immune checkpoint molecules (created with BioGDP.com)
